In the tumor microenvironment, selinexor suppresses tumor cell growth and prevents macrophages from polarizing to M2 populations by inhibiting oxidative phosphorylation
Selinexor Reduces the Immunosuppression of Macrophages and Synergizes With CD19 CAR‐T Cells Against B‐Cell Lymphoma. Wenjing Luo, et al. Cancer Sci. 2025 Sep;116(9). PMC12400065, F7

In the tumor microenvironment, selinexor suppresses tumor cell growth and prevents macrophages from polarizing to M2 populations by inhibiting oxidative phosphorylation. The lower concentration of selinexor decreases CAR‐T cell exhaustion, enhances its cytotoxicity, and upregulates the NGFR signaling pathway to prompt CAR‐T cell proliferation

Candidate Homo sapiens genes, from OCR of the figure and alias matching: TAM, CD19, NGF, SCFV, NGFR, LAG3
